RNH203 (SGD:S000004144)
GO-CAM causal activity model. Organism: Saccharomyces cerevisiae S288C.

Annotated activities:
- RNH203 acts in RNA catabolic process [PMID 14734815]
Other statements:
- RNH203 (contributes to RNA-DNA hybrid ribonuclease activity) [PMID 14734815]
- RNH203 (located in cytoplasm) [PMID 14562095]
- RNH203 (located in nucleus) [PMID 14562095]
- RNH203 (part of ribonuclease H2 complex) [PMID 14734815]